A compound

## Properties
* Formula: C16H31OSR

## Reactions
* this compound + H2O <=> Acyl-carrier protein + Hexadecanoic acid (R01706, EC 2.3.1.85, 3.1.2.14)
* this compound + NAD+ <=> trans-Hexadec-2-enoyl-[acp] + NADH + H+ (R04969, EC 1.3.1.9, 2.3.1.-)
* this compound + NADP+ <=> trans-Hexadec-2-enoyl-[acp] + NADPH + H+ (R04970, EC 1.3.1.10, 1.3.1.104)
* this compound + Malonyl-[acyl-carrier protein] <=> 3-Oxostearoyl-[acp] + Acyl-carrier protein + CO2 (R07762, EC 2.3.1.179, 2.3.1.199)
* this compound + 2 Reduced ferredoxin + Oxygen + 2 H+ <=> Hexadecenoyl-[acyl-carrier protein] + 2 Oxidized ferredoxin + 2 H2O (R08161, EC 1.14.19.2)
* this compound + CoA <=> Palmitoyl-CoA + Acyl-carrier protein (R10700, EC 2.3.1.86, 2.3.1.-)
* this compound + 2 Reduced ferredoxin + Oxygen + 2 H+ <=> (4Z)-Hexadec-4-enoyl-[acyl-carrier protein] + 2 Oxidized ferredoxin + 2 H2O (R11108, EC 1.14.19.11)
* this compound + 2 Reduced ferredoxin + Oxygen + 2 H+ <=> (6Z)-Hexadec-6-enoyl-[acyl-carrier protein] + 2 Oxidized ferredoxin + 2 H2O (R11109, EC 1.14.19.26)

## Pathways
* Fatty acid biosynthesis (map00061)
* Biosynthesis of unsaturated fatty acids (map01040)
* Metabolic pathways (map01100)
* Fatty acid metabolism (map01212)

## Modules
* Fatty acid biosynthesis, elongation (M00083)

## Classification
* Lipids > FA  Fatty acyls > FA07 Fatty esters > FA0706 Fatty acyl ACPs

Name of this compound: Hexadecanoyl-[acp]
KEGG compound C05764
Also called: Hexadecanoyl-[acyl-carrier protein]; Palmitoyl-[acyl-carrier protein]

## Comment
* Generic compound in reaction hierarchy

## Cross-references
* PubChem: 8059
* ChEBI: 5697
* LIPIDMAPS: LMFA07060040
